An enzyme

Reaction:
  Typically cleaves a -Gly!Phe- bond to release an N-terminal, basic peptide of 5-8 residues from type IV prepilin, and then N-methylates the new N-terminal amino group, the methyl donor being S-adenosyl-L-methionine

This enzyme is prepilin peptidase.
EC 3.4.23.43
Class: Hydrolases > Acting on peptide bonds (peptidases) > Aspartic endopeptidases

Comment:
  Many species of bacteria carry pili on their cell surfaces. These are virulence determinants in pathogenic strains, and are assembled biosynthetically from type IV prepilin subunits. Before assembly, the prepilin molecules require proteolytic processing, which is done by the prepilin peptidase. Prepilin peptidase and its homologues play a central role not only in type IV pilus biogenesis but also in transport of macromolecules across cell membranes. Although both peptide-bond hydrolysis and N-methylation are catalysed by the same molecule, the methylation can be inhibited without affecting peptidase activity, and it is believed that the enzyme has two separate catalytic sites. Type example of peptidase family A24.

Orthologs:
  leader peptidase (prepilin peptidase) / N-methyltransferase (pilD, pppA, K02654): E. coli pppA
  general secretion pathway protein O (gspO, K02464): E. coli gspO
  leader peptidase HopD (hofD, hopD, K02506)
  leader peptidase (prepilin peptidase) / N-methyltransferase (comC, K02236)
  toxin coregulated pilus biosynthesis protein J (tcpJ, K10966)
  prepilin peptidase CpaA (cpaA, tadV, K02278)

History:
  EC 3.4.23.43 created 2001

References:
  Lory S and Strom MS. Structure-function relationship of type-IV prepilin peptidase of Pseudomonas aeruginosa--a review. Gene 192:117-21 (1997) PMID:9224881
  LaPointe CF and Taylor RK. The type 4 prepilin peptidases comprise a novel family of aspartic acid proteases. J Biol Chem 275:1502-10 (2000) PMID:10625704
